Organism: Bacillus subtilis 168
Source: SubtiWiki

Genes in order:
1. pghC (BSU_17270): phage-derived gamma polyglutamic acid hydrolase
2. ymaD (BSU_17280): putative peroxiredoxin

Operon: pghC to ymaD operon
